SLC22A8: innate immunity interactions
Curated in InnateDB. Organism: Homo sapiens.

- SLC22A8 interacts with PRKCZ (physical association). two hybrid, PMID 19028678